Pathway: selenocysteinyl-tRNA(Sec) biosynthesis
Organism: Mycobacterium marinum (strain ATCC BAA-535 / M)

Class: Aminoacyl-tRNA biosynthesis

Sub-pathway: L-seryl-tRNA(Sec) from L-serine and tRNA(Sec)
Step 1 of 1: Serine--tRNA ligase, gene serS (MMAR_5386), UniProt B2HMM1, EC 6.1.1.11
  tRNA(Ser) + L-serine + ATP = L-seryl-tRNA(Ser) + AMP + diphosphate + H(+) [RHEA:12292]
  tRNA(Sec) + L-serine + ATP = L-seryl-tRNA(Sec) + AMP + diphosphate + H(+) [RHEA:42580]
  Location: Cytoplasm
  Function: Catalyzes the attachment of serine to tRNA(Ser). Is also able to aminoacylate tRNA(Sec) with serine, to form the misacylated tRNA L-seryl-tRNA(Sec), which will be further converted into selenocysteinyl-tRNA(Sec).
  Evidence for the pathway: by sequence model
